RHEA:42024: 3beta,7beta-dihydroxy-5beta-cholan-24-oate + NAD(+) = 3beta-hydroxy-7-oxo-5beta-cholan-24-oate + NADH + H(+)

Left side:
- 3beta,7beta-dihydroxy-5beta-cholan-24-oate [isoursodeoxycholate]: CHEBI:78602; formula C24H39O4, charge -1; SMILES C[C@H](CCC(=O)[O-])[C@H]1CC[C@H]2[C@@H]3[C@@H](O)C[C@@H]4C[C@@H](O)CC[C@]4(C)[C@H]3CC[C@]12C
- NAD(+) [NAD(1−)]: CHEBI:57540; formula C21H26N7O14P2, charge -1; SMILES NC(=O)c1ccc[n+]([C@@H]2O[C@H](COP(=O)([O-])OP(=O)([O-])OC[C@H]3O[C@@H](n4cnc5c(N)ncnc54)[C@H](O)[C@@H]3O)[C@@H](O)[C@H]2O)c1
Right side:
- 3beta-hydroxy-7-oxo-5beta-cholan-24-oate [3β-hydroxy-7-oxo-5β-cholan-24-oate]: CHEBI:78603; formula C24H37O4, charge -1; SMILES C[C@H](CCC(=O)[O-])[C@H]1CC[C@H]2[C@@H]3C(=O)C[C@@H]4C[C@@H](O)CC[C@]4(C)[C@H]3CC[C@]12C
- NADH [NADH(2−)]: CHEBI:57945; formula C21H27N7O14P2, charge -2; SMILES NC(=O)C1=CN([C@@H]2O[C@H](COP(=O)([O-])OP(=O)([O-])OC[C@H]3O[C@@H](n4cnc5c(N)ncnc54)[C@H](O)[C@@H]3O)[C@@H](O)[C@H]2O)C=CC1
- H(+) [hydron]: CHEBI:15378; formula H, charge 1; SMILES [H+]
Reaction SMILES (left to right): [H][C@@]12C[C@@H](O)CC[C@]1(C)[C@@]1([H])CC[C@@]3(C)[C@@]([H])(CC[C@]3([H])[C@H](C)CCC(=O)[O-])[C@]1([H])[C@@H](O)C2.NC(=O)C1=CC=C[N+]([C@@H]2O[C@H](COP(=O)([O-])OP(=O)([O-])OC[C@H]3O[C@@H](N4C=NC5=C4N=CN=C5N)[C@H](O)[C@@H]3O)[C@@H](O)[C@H]2O)=C1>>[H][C@]12CC(=O)[C@]3([H])[C@]([H])(CC[C@@]4(C)[C@@]3([H])CC[C@]4([H])[C@H](C)CCC(=O)[O-])[C@@]1(C)CC[C@H](O)C2.NC(=O)C1=CN([C@@H]2O[C@H](COP(=O)([O-])OP(=O)([O-])OC[C@H]3O[C@@H](N4C=NC5=C4N=CN=C5N)[C@H](O)[C@@H]3O)[C@@H](O)[C@H]2O)C=CC1.[H+]
Status: approved, chemically balanced.
Gene Ontology function: GO:0106282 isoursodeoxycholate 7-beta-dehydrogenase (NAD+) activity

Enzymes curated in Swiss-Prot (5 proteins, 5 organisms):
- Drosophila melanogaster (Fruit fly): scu, 3-hydroxyacyl-CoA dehydrogenase type-2 (O18404; physiological direction left-to-right; experimental; PMID:12917011)
- Homo sapiens (Human): HSD17B10, 3-hydroxyacyl-CoA dehydrogenase type-2 (Q99714; physiological direction left-to-right; experimental; PMID:12917011)
- Bos taurus (Bovine): HSD17B10, 3-hydroxyacyl-CoA dehydrogenase type-2 (O02691; physiological direction left-to-right; by similarity)
- Mus musculus (Mouse): Hsd17b10, 3-hydroxyacyl-CoA dehydrogenase type-2 (O08756; physiological direction left-to-right; by similarity)
- Rattus norvegicus (Rat): Hsd17b10, 3-hydroxyacyl-CoA dehydrogenase type-2 (O70351; physiological direction left-to-right; by similarity)

Literature: PMID:12917011
